Organism: Homo sapiens
Source: CollecTRI2
Regulator class: candidate transcription cofactor
Content: signed links from curated resources and from text mining of abstracts (ExTRI2); counts in brackets are statements of an increase or a decrease

Activated targets (1):
- EZR (ezrin): ExTRI2; PMID 28475647

Regulator: SLK (STE20 like kinase)
